Text mining of the figure suggests these Homo sapiens genes: IL15RA, JAK3, JAK1, IFNG, STAT1, JAK2, CXCL10, CXCL9, CXCR3

Caption: Representation of Interleukin (IL)-15 transpresentation in keratinocytes induced by oxidative stress (OS) and the interaction of interferon gamma (IFNγ) with the Janus kinase/signal transducers and transcription activators (JAK/STAT) pathway. The OS promotes the transpresentation of I-15 in keratinocytes through the binding of IL-15 to the heterodimeric IL-15 receptor (IL15R) on memory CD8 + T lymphocytes, consisting of CD122 and CD132, and to the I-15α receptor (IL15Rα) on keratinocytes (CD215). This process potentiates the activation of memory CD8 + T Cells and the production of inflammatory cytokines, such as IFNy, via JAK/STAT signaling (JAK1-STAT3 and JAK3-STAT5). The IFNγ/STAT1/CXCL10 axis conducts the autoimmune destruction of melanocytes. IFNγ signals through the IFNγ receptor (IFNγR) to stimulate JAK1/JAK2 and activate STAT1. The activation induces the production of CXCL9 and CXCL10, which signals through the CXCR3 receptor for the recruitment of more autoreactive CD8+ T cells – Source: the authors.
Paper: Update on the pathogenesis of vitiligo. Helena Zenedin Marchioro, et al. An Bras Dermatol. 2022 Jul-Aug;97(4):478-490. PMC9263675, F4
Pathway figure: Update on the pathogenesis of vitiligo
